Relations between molecules in a Homo sapiens pathway from Biofactoid.
Pathway Commons derived these pairs by rule from the database's reactions. Any PMIDs belong to those reactions, and may not test the pair.

Found in complexes with one another: MSH2, MSH3 [PMID 8805365, 8942985, 14681455].

Genes (2): MSH2, MSH3

Pathway: MSH2-MSH3 promotes DNA end resection during homologous recombination and blocks polymerase theta-mediated end-joining through interaction with SMARCAD1 and EXO1.